# mmu-miR-375-3p

Organism: Mus musculus
Source: miRTarBase
Content: experimentally tested microRNA to target interactions; genes are those of the organism named

Repressed targets with strong evidence (10):
- Elavl4 (ELAV like RNA binding protein 4): Reporter assay;Western blot;qRT-PCR;Microarray;Other; PMID 20584986
- C1qbp (complement component 1, q subcomponent binding protein): Luciferase reporter assay, Reporter assay;Other; PMID 15806104
- Mtpn (myotrophin): GFP reporter assay, Luciferase reporter assay, Western blot; Reporter assay; GFP reporter assay, Luciferase reporter assay, Western blot, Other, Reporter assay; PMID 15806104, 15538371, 20224724
- Adipor2 (adiponectin receptor 2): Luciferase reporter assay, Western blot, Reporter assay;Other; PMID 15806104
- Jak2 (Janus kinase 2): Luciferase reporter assay, Reporter assay;Other; , Luciferase reporter assay, Western blotting, qRT-PCR (site UUUUUCACAUAAAGGGAACAAA); PMID 15806104, 34334085
- Or1e36-ps1 (olfactory receptor family 1 subfamily E member 36, pseudogene 1): qRT-PCR, Western blot; PMID 20224724
- Ascl1 (achaete-scute family bHLH transcription factor 1): Luciferase reporter assay (site aaaacuguucaagaaGAACAAa); PMID 35318299
- Pdk1 (pyruvate dehydrogenase kinase, isoenzyme 1): Luciferase reporter assay, qRT-PCR, Western blot; PMID 26235810
- Yap1 (yes-associated protein 1): Immunofluorescence, In situ hybridization, Luciferase reporter assay, qRT-PCR, Western blot (site ---GAGUAUUUUUUAAAGGAACAAAA---); Immunohistochemistry, qRT-PCR, Western blot, Immunofluorescence, In situ hybridization, Luciferase reporter assay; PMID 24356001, 21391223
- Usp1 (ubiquitin specific peptidase 1): Luciferase reporter assay, Reporter assay;Other; PMID 15806104

Tested and not found to be a functional target (3):
- Mxi1 (MAX interactor 1, dimerization protein): Western blot; PMID 15806104
- Ahr (aryl-hydrocarbon receptor): Western blot; PMID 15806104
- Insm1 (insulinoma-associated 1): Western blot; PMID 15806104

Weak evidence from HITS-CLIP, PMID 21258322 (1):
Foxj3

Weak evidence from HITS-CLIP, PMID 23142080 (5):
Atrn, Cnih4, Lpin1, Pacsin1, Rpsa

Weak evidence from HITS-CLIP, PMID 26203562 (1):
- Triml1 (tripartite motif family-like 1)
